Mab21l1 (MGI:MGI:1333773)
Organism: Mus musculus
Type: Gene Ontology causal activity model

Annotated activities:
- Mab21l1 acts causally upstream of or within camera-type eye development (results in development of lens placode) [PMID 12642482]
- Mab21l1 acts causally upstream of or within positive regulation of cell population proliferation [PMID 12642482]
Other statements:
- Mab21l1 (located in nucleus) [PMID 10556287]